archaeosine biosynthesis II

Organisms with evidence: Methanocaldococcus jannaschii, Pyrobaculum calidifontis
Source: MetaCyc
The source copy stores no step order; order and directions below are inferred from shared metabolites.

Identifier: PWY-7923
Pathway class: Nucleic Acid Processing
Expected taxonomic range: Crenarchaeota

Steps:
1. a guanine15 in archaeal tRNA + preQ0 => preQ0 at position 15 of an archaeal tRNA + guanine (EC 2.4.2.48; RXN-12144)
   enzyme: 7-cyano-7-deazaguanine tRNA-ribosyltransferase [Methanocaldococcus jannaschii], encoded by tgtA (MJ0436)
2. preQ0 at position 15 of an archaeal tRNA + ammonium => archaeosine at position 15 of an archaeal tRNA (EC 2.6.1.-; RXN-19021)
   enzyme: archaeosine synthase [Pyrobaculum calidifontis], encoded by queF-L (Pcal_0221)

Genes (2): tgtA, queF-L
